PntM, Cytochrome P450 (MITE MITE0000059; uniprot E3VWI3, genpept ADO85571.1)

Organism: Streptomyces arenae
Cluster: pentalenolactone (MIBiG BGC0000653)
Cofactors: Heme, Fe

Reaction 1: other. Catalyzes oxidative rearrangement of final step in pentalenolactone pathway
  CC1(C)CC2C=C(C(=O)O)[C@@H]3COC(=O)C4(CO4)[C@]23C1 => CC1=C[C@@]23C(C=C(C(=O)O)[C@@H]2COC(=O)C32CO2)[C@@H]1C (Converts pentalenolactone F to pentalenolactone via oxidative rearrangement.)
  reaction SMARTS: [#6:1]\[#6@@:2]1(/[#6:3])-[#6:20]-[#6@@:19]23-[#6:11](-[#6:12]-[#8:13]-[#6:14](-[#6@:16]4\2/[#8:18]/[#6@:17]-4)=[#8:15])-[#6:7](-[#6:8](-[#8:10])=[#8:9])=[#6:6]-[#6:5]-3-[#6:4]-1>>[#6:3]-[#6:2]1-[#6@@:4](/[#6:1])-[#6:5]2-[#6:6]=[#6:7](-[#6@@:11]3\[#6:12]-[#8:13]-[#6:14](-[#6@:16]4(\[#6@:19]-2-3-[#6:20]=1)/[#8:18]/[#6@:17]-4)=[#8:15])-[#6:8](-[#8:10])=[#8:9]
  Rhea 34575, EC 1.14.19.8
  evidence: In vitro assay, Knock-out studies; doi:10.1021/ja111279h

References: doi:10.1021/ja111279h